Organism: Limosilactobacillus fermentum (strain NBRC 3956 / LMG 18251) (Lactobacillus fermentum)

Sub-pathway: L-asparagine from L-aspartate (ammonia route)
Step 1 of 1: Aspartate--ammonia ligase, gene asnA (LAF_1602), UniProt B2GE56, EC 6.3.1.1
  L-aspartate + NH4(+) + ATP = L-asparagine + AMP + diphosphate + H(+) [RHEA:11372]
  Location: Cytoplasm
  Evidence for the pathway: by sequence model

Pathway: L-asparagine biosynthesis (amino-acid biosynthesis) in Limosilactobacillus fermentum (strain NBRC 3956 / LMG 18251) (Lactobacillus fermentum).
